Curated chemical-gene interactions, Comparative Toxicogenomics Database
Organism: Rattus norvegicus

The compound results in increased expression of protein:
- Adamts1, Adcy4, Arc, Areg, Atf3, Atp1a2, Bcl2a1, Bhlhe40, Bhlhe41, Btg2, C1s, Cbr1, Ccl17, Ccl2, Ccl20, Ccn1, Cd14, Cd53, Cd93, Cdh22, Cdkn1a, Cebpb, Cebpd, Clic4, Cnn1, Col5a3, Cp, Cpa3, Cxcl1, Cxcl2, Cyp1b1, Dab2, Ddit3, Des, Dio2, Dusp1, Egr4, Enpep, Enpp2, Enpp3, Erg, Fbn1, Fcgr2b, Fcgr2a, Fgl2, Fosl1, Fxyd1, Gap43, Gch1, Gja4, Gng11, Gpx3, Grem1, Hbb-b1, Hbegf, Homer1, Hspb6, Igf1, Il6, Jun, Junb, Kcnj8, Kdr, Lpar1, Lpl, Maob, Mcpt1, Mgp, Mt1a, Myc, Myh11, Nefm, Nfil3, Nptx1, Npy, Nr4a1, Nr4a2, Nr4a3, Nrn1, Ntrk2, Olfm1, Pcp4, Penk, Plaur, Plp1, Plpp1, Plscr1, Plvap, Podxl, Prkar2b, Ptgs2, Pthlh, Rasd1, Rgs2, Rgs5, Rhob, Runx1, Scarb1, Scn3a, Serpine1, Shox2, Slc16a3, Slfn3, Sncg, Sorbs2, Sparcl1, St3gal2, Tagln, Tcf4, Tgm2, Timp1, Tnmd, Twist1, Vegfc, Vim, Xcl1, Zfp36 (PMID 17337753)

The compound results in decreased expression of protein:
- Abtb2, Acp3, Adcy3, Ap3m2, Aqp9, Ascl2, Atp6ap1, B3galt4, Bdnf, Camkk1, Capn1, Casp2, Cd82, Cdc25b, Cdh1, Csnk2a1, Cth, Cyp11a1, Cyp3a9, Ddb1, Deaf1, Dlg2, Dnase1l3, Dnase2, Eef2k, Erbb2, Fdft1, Fgf13, Gjb5, Gls, Gnai1, Gnb2, Hdgf, Hmgcr, Homer2, Ip6k1, Ipo13, Itpr3, Ivl, Klf5, Limk2, Lsr, Lypla1, Madd, Magt1, Map2k5, Map3k1, Mgat1, Mtarc2, Mvk, Nme1, Nr1d1, Nrdc, Oat, Ocm, Pank4, Pdk1, Pdzk1ip1, Pgk1, Pkm, Prom2, Psap, Ptgr1, Ptpn21, Rbp2, Retsat, Ryk, Serpini1, Slc11a2, Slc1a1, Slc25a27, Slc35e4, Slc37a4, Slco3a1, Slpi, Smpd3, Sptbn2, Sts, Tdg, Tfam, Tgm1, Tpi1, Tsn, Txnrd1, Tyro3, Ube2d3, Uchl3 (PMID 17337753)

Compound: undecane (MeSH C022884)
